Organism: Fervidobacterium nodosum Rt17-B1
Source: RegPrecise 3
Regulator type: RNA regulatory element
Size: 5 genes in 2 operons
Method: comparative genomics reconstruction; positions are relative to the first gene's start codon

Regulated operons:
- thi4-thiC-TM0789-thiDN. Element: ATATTCTCCCAAGGG... at -216 (score 79.5). Genes: thi4 (Fnod_1422): Thiazole synthase Thi4; thiC (Fnod_1421): Thiamin biosynthesis protein ThiC; TM0789 (Fnod_1420): Xylose isomerase domain-containing protein; thiDN (Fnod_1419): Phosphomethylpyrimidine kinase (EC 2.7.4.7) / Thiamin-phosphate synthase ThiN (EC 2.5.1.3).
- thiB. Element: AATGCCTGGAGGGGA... at -189 (score 83.6). Genes: thiB (Fnod_0311): Thiamin ABC transporter, substrate-binding component.

Regulon: TPP regulon
Biological process: Thiamine biosynthesis
Effector: Thiamine pyrophosphate
Regulator family: RF00059
Regulog: TPP - Thermotogales
